Paromomycin
KEGG drug group DG00084

[Class]
Antibacterial
DG01447  Aminoglycoside antibiotic

[Members]
D07467  Paromomycin (INN)
D00868  Paromomycin sulfate (JAN/USP)  <JP/US>

[Comment]
ATC code: A07AA06
